Complex: Cdh23(V3)-Pcdh15-Vlgr1 complex
Organism: Mus musculus
Source: CORUM 5.0

Subunits:
1. Adgrv1
2. Cdh23
3. Pcdh15